# Mitoxantrone hydrochloride (JAN/USP)
KEGG drug D02166
Also called: Novantron (TN)

Properties
- Formula: C22H28N4O6. 2HCl
- Exact mass: 516.1542
- Mol weight: 517.40

Efficacy
- Antineoplastic, Topoisomerase II inhibitor

Diseases
- Multiple sclerosis
- Prostate cancer
- Acute leukemia

Targets
- TOP2

Metabolism
- Transporter: ABCG2, ABCC2

Class
- Antineoplastic
- DG01727  Anthraquinone antineoplastic
- DG01529  Topoisomerase inhibitor
- DG01527  Topoisomerase II inhibitor
- Transporter substrate
- DG02861  ABCC2 substrate
- DG01913  ABCG2 substrate

Classification
- Anatomical Therapeutic Chemical (ATC) classification > L ANTINEOPLASTIC AND IMMUNOMODULATING AGENTS > L01 ANTINEOPLASTIC AGENTS > L01D CYTOTOXIC ANTIBIOTICS AND RELATED SUBSTANCES > L01DB Anthracyclines and related substances > L01DB07 Mitoxantrone
- USP drug classification > Antineoplastics > Antineoplastics, Other > Antineoplastics, Miscellaneous > Mitoxantrone
- USP drug classification > Central Nervous System Agents > Multiple Sclerosis Agents > Mitoxantrone
- Therapeutic category of drugs in Japan > 4  Agents affecting cellular function > 42  Antineoplastics > 429  Miscellaneous > 4291  Other Antitumors
- Drug groups > Antineoplastic > DG01727  Anthraquinone antineoplastic > DG00701  Mitoxantrone
- Drug groups > Antineoplastic > DG01529  Topoisomerase inhibitor > DG01527  Topoisomerase II inhibitor > DG00701  Mitoxantrone
- Drug groups > Transporter substrate > DG02861  ABCC2 substrate > DG00701  Mitoxantrone
- Drug groups > Transporter substrate > DG01913  ABCG2 substrate > DG00701  Mitoxantrone
- Target-based classification of drugs > Enzymes > Isomerases (EC5) > DNA topoisomerase > TOP2
- Drug metabolizing enzymes and transporters [br08309.html] > Drug transporters

Comment
- Therapeutic category: 4291
- ATC code: L01DB07
- Chemical structure group: DG00701
- Product (DG00701): D02166<JP/US>

Cross-references
- CAS: 70476-82-3
- PubChem: 7849227
- ChEBI: 50727
- LigandBox: D02166
- J-GLOBAL: J245.513G
